perfluoroheptanesulfonic acid
Rattus norvegicus, Comparative Toxicogenomics Database, MeSH C000720115

Perfluoroheptanesulfonic acid results in decreased activity of protein:
- Srd5a1 (PMID 38574835)
